Transcription factor: USF1 (upstream transcription factor 1)
Organism: Homo sapiens
Source: CollecTRI
Content: signed transcription factor to target gene interactions collected from curated and text-mined resources

Activated targets (93):
- ACACB (acetyl-CoA carboxylase beta): ExTRI, GEREDB; PMID 16376850, 20599696
- ADAM10 (ADAM metallopeptidase domain 10): SIGNOR; PMID 28624438
- ALB (albumin): ExTRI, NTNU curated; PMID 8076602
- ALX3 (ALX homeobox 3): ExTRI, NTNU curated; PMID 23181698
- APC (APC regulator of Wnt signaling pathway): ExTRI, GEREDB, TRRUST; PMID 11241666
- APOA2 (apolipoprotein A2): ExTRI, GEREDB, TRRUST; PMID 9880489
- APOA5 (apolipoprotein A5): DoRothEA-A, ExTRI, TRRUST; PMID 15684402, 15941710, 18572192, 20054229
- APOC3 (apolipoprotein C3): DoRothEA-A, ExTRI, NTNU curated; PMID 11839757
- APP (amyloid beta precursor protein): ExTRI, NTNU curated; PMID 8541835, 8717367
- ASPH (aspartate beta-hydroxylase): ExTRI, NTNU curated, TRRUST; PMID 19087304
- B2M (beta-2-microglobulin): GEREDB, SIGNOR, TRRUST; PMID 12480693
- BAX (BCL2 associated X, apoptosis regulator): ExTRI, NTNU curated; PMID 15466854
- BDNF (brain derived neurotrophic factor): ExTRI, GEREDB; PMID 12114522, 12684442, 16006741, 18310887
- BGLAP (bone gamma-carboxyglutamate protein): ExTRI, NTNU curated; PMID 7744068, 8055923
- BRCA2 (BRCA2 DNA repair associated): ExTRI, NTNU curated, TRRUST; PMID 10557089, 10961992, 12591928, 18990703
- CALCA (calcitonin related polypeptide alpha): ExTRI, GEREDB; PMID 18167349
- CBS (cystathionine beta-synthase): SIGNOR; PMID 12427542
- CCNB1 (cyclin B1): ExTRI, GEREDB, TRRUST; PMID 10548544, 7739559
- CCND1 (cyclin D1): ExTRI, NTNU curated; PMID 8196642
- CD2 (CD2 molecule): ExTRI, TRRUST; PMID 12923186, 7929376
- CD40LG (CD40 ligand): TRRUST; PMID 12663664
- CDK4 (cyclin dependent kinase 4): DoRothEA-A, ExTRI, HTRI, NTNU curated; PMID 15208653
- CEACAM1 (CEA cell adhesion molecule 1): DoRothEA-A, ExTRI, HTRI, TRRUST; PMID 21050451, 8055923
- CEACAM5 (CEA cell adhesion molecule 5): ExTRI, TRRUST; PMID 7876096
- CEBPA (CCAAT enhancer binding protein alpha): ExTRI, NTNU curated, SIGNOR; PMID 16537832, 17239350, 21680747, 22719268, 7862113, 8076602, 8493090, 8585944
- CIITA (class II major histocompatibility complex transactivator): ExTRI, GEREDB, TRRUST; PMID 10202014, 18601229, 9491997
- CTSB (cathepsin B): DoRothEA-A, ExTRI, GEREDB, HTRI, NTNU curated, TRRUST; PMID 14669984, 15276216
- CTSD (cathepsin D): SIGNOR, TRRUST; PMID 9731700
- CXCR4 (C-X-C motif chemokine receptor 4): ExTRI, NTNU curated, TRRUST; PMID 10229837
- CYP3A4 (cytochrome P450 family 3 subfamily A member 4): DoRothEA-A, HTRI; PMID 14742674
- DCK (deoxycytidine kinase): ExTRI, HTRI, NTNU curated; PMID 14514691
- DCN (decorin): ExTRI, NTNU curated; PMID 8663219
- DIO1 (iodothyronine deiodinase 1): ExTRI, NTNU curated; PMID 22067325
- DUSP1 (dual specificity phosphatase 1): ExTRI, NTNU curated; PMID 18625721
- FASN (fatty acid synthase): ExTRI, GEREDB, NTNU curated, TFactS; PMID 10103003, 10962028, 11583420, 12440974, 12897158, 17197698, 17313375, 19303849, 24511897, 7499393, 9334210, 9594578
- FGG (fibrinogen gamma chain): ExTRI, GEREDB, TFactS; PMID 3672119, 7499336
- FMR1 (fragile X messenger ribonucleoprotein 1): ExTRI, SIGNOR, TRRUST; PMID 11058604, 15175277, 18782566
- FOXA2 (forkhead box A2): TRRUST; PMID 22460558
- FSHR (follicle stimulating hormone receptor): ExTRI, NTNU curated; PMID 11075816, 11328853, 12021044, 15625767, 18566134, 19423764, 21734262, 8969191
- GATA5 (GATA binding protein 5): ExTRI, SIGNOR, TRRUST; PMID 22625849
- GCK (glucokinase): ExTRI, SIGNOR, TFactS, TRRUST; PMID 12177166, 9677331
- GPAM (glycerol-3-phosphate acyltransferase, mitochondrial): TFactS; PMID 17197698
- HBB (hemoglobin subunit beta): ExTRI, NTNU curated; PMID 12000849, 16943425, 17970752, 19491096, 19704006
- HGF (hepatocyte growth factor): ExTRI, GEREDB, NTNU curated; PMID 10851080
- HMOX1 (heme oxygenase 1): DoRothEA-A, ExTRI, HTRI, TRRUST; PMID 15242350, 18331200, 2318208, 2722866, 7969144, 8760880
- HOXB4 (homeobox B4): DoRothEA-A, ExTRI, HTRI, TRRUST; PMID 11085749, 12791656, 23754954
- HSF2 (heat shock transcription factor 2): ExTRI, GEREDB, NTNU curated; PMID 12527426
- IGF2R (insulin like growth factor 2 receptor): ExTRI, NTNU curated; PMID 12857727
- IGFBP1 (insulin like growth factor binding protein 1): ExTRI, NTNU curated; PMID 11606429
- IGFBP3 (insulin like growth factor binding protein 3): ExTRI, NTNU curated; PMID 17823260
- LAMA3 (laminin subunit alpha 3): ExTRI, NTNU curated; PMID 11937633
- LGALS3BP (galectin 3 binding protein): ExTRI, NTNU curated; PMID 17446190
- LIPC (lipase C, hepatic type): GEREDB, TRRUST; PMID 15721010, 17016691, 19416648
- MT1A (metallothionein 1A): ExTRI, NTNU curated; PMID 10597227, 11230134, 9020035, 9374477, 9388470, 9801317
- MVP (major vault protein): ExTRI, NTNU curated, TRRUST; PMID 24173679
- MYC (MYC proto-oncogene, bHLH transcription factor): ExTRI, NTNU curated; PMID 9872993
- MYH9 (myosin heavy chain 9): SIGNOR, TRRUST; PMID 11467950
- MYOC (myocilin): ExTRI, GEREDB, NTNU curated; PMID 10947851, 12150989
- NR0B2 (nuclear receptor subfamily 0 group B member 2): ExTRI, NTNU curated; PMID 19720831, 21147283
- NR5A1 (nuclear receptor subfamily 5 group A member 1): ExTRI, NTNU curated; PMID 21734262
- NUP188 (nucleoporin 188): DoRothEA-A; PMID 22951020
- OPRD1 (opioid receptor delta 1): ExTRI, NTNU curated; PMID 11583993, 12431989
- OSCAR (osteoclast associated Ig-like receptor): GEREDB; PMID 18762192
- P4HA1 (prolyl 4-hydroxylase subunit alpha 1): DoRothEA-A, HTRI, TRRUST; PMID 16488890
- PDLIM7 (PDZ and LIM domain 7): NTNU curated; PMID 10074148
- PF4 (platelet factor 4): ExTRI, TRRUST; PMID 15187018
- PIGR (polymeric immunoglobulin receptor): ExTRI, NTNU curated, TRRUST; PMID 14644095, 15864740
- PIWIL1 (piwi like RNA-mediated gene silencing 1): ExTRI, NTNU curated; PMID 22661915
- PKLR (pyruvate kinase L/R): ExTRI, TFactS, TRRUST; PMID 10497199, 10976753, 12087089, 12177166, 7755551, 7852331, 8246989, 8314745
- POLR3D (RNA polymerase III subunit D): ExTRI, NTNU curated; PMID 10606642
- POMC (proopiomelanocortin): SIGNOR; PMID 19389701
- PPARGC1A (PPARG coactivator 1 alpha): ExTRI, NTNU curated; PMID 18974883
- PTGDS (prostaglandin D2 synthase): DoRothEA-A, ExTRI, GEREDB, HTRI, TRRUST; PMID 17574780, 18817855
- RORC (RAR related orphan receptor C): ExTRI, NTNU curated; PMID 22891280
- RPS14 (ribosomal protein S14): ExTRI, NTNU curated; PMID 10976753
- RUNX2 (RUNX family transcription factor 2): ExTRI, NTNU curated; PMID 21147283
- S100A6 (S100 calcium binding protein A6): DoRothEA-A, ExTRI, HTRI, SIGNOR, TRRUST; PMID 11118618, 15878395, 17495951
- SERBP1 (SERPINE1 mRNA binding protein 1): DoRothEA-A, HTRI, TRRUST; PMID 18234320
- SERPINE1 (serpin family E member 1): ExTRI, TRRUST; PMID 12235287, 14765999, 15372465, 16330554, 16457817, 16622840, 16902162, 18234320, 19132220
- SLC19A1 (solute carrier family 19 member 1): ExTRI, GEREDB, TRRUST; PMID 15214842, 16225938
- SLC22A2 (solute carrier family 22 member 2): DoRothEA-A, ExTRI, HTRI, TRRUST; PMID 17314196, 18508876
- SOX3 (SRY-box transcription factor 3): ExTRI, GEREDB, NTNU curated; PMID 15656994, 19799567
- SPEG (striated muscle enriched protein kinase): ExTRI, NTNU curated; PMID 11606591
- SPP1 (secreted phosphoprotein 1): ExTRI, GEREDB, NTNU curated; PMID 10413606, 12200434, 15557322, 18307922
- TAC1 (tachykinin precursor 1): ExTRI, NTNU curated; PMID 20690045, 7654175
- TFF2 (trefoil factor 2): ExTRI, NTNU curated; PMID 12377807
- TGFB1 (transforming growth factor beta 1): CytReg, ExTRI, NTNU curated, TRRUST; PMID 14757763, 15983197, 16457817, 16488890, 18955796, 21389977
- TGFB2 (transforming growth factor beta 2): CytReg, DoRothEA-A, GEREDB, HTRI, TRRUST; PMID 10567368, 11776974, 8943301
- TGFBR2 (transforming growth factor beta receptor 2): ExTRI, NTNU curated; PMID 10567368
- TOP3A (DNA topoisomerase III alpha): DoRothEA-A, ExTRI, NTNU curated, TFactS, TRRUST; PMID 11327713, 11557042, 9748294
- TP53 (tumor protein p53): ExTRI, NTNU curated; PMID 12549819, 8441640
- TSC22D3 (TSC22 domain family member 3): ExTRI, NTNU curated; PMID 22792400
- TYR (tyrosinase): ExTRI, NTNU curated; PMID 11532965, 7478537, 7969144

Repressed targets (14):
- G6PC1 (glucose-6-phosphatase catalytic subunit 1): ExTRI, GEREDB; PMID 19720831
- GCLC (glutamate-cysteine ligase catalytic subunit): ExTRI, GEREDB; PMID 15854410, 15949339, 16198230, 17124385, 20466058
- NOS2 (nitric oxide synthase 2): ExTRI, NTNU curated; PMID 12225970
- CYP1A1 (cytochrome P450 family 1 subfamily A member 1): ExTRI, TRRUST; PMID 11270661, 9374477, 9388470
- PCK2 (phosphoenolpyruvate carboxykinase 2, mitochondrial): ExTRI, GEREDB; PMID 19720831, 20461355
- CYP19A1 (cytochrome P450 family 19 subfamily A member 1): ExTRI, TRRUST; PMID 12917334
- PTGS2 (prostaglandin-endoperoxide synthase 2): ExTRI, TRRUST; PMID 11356200, 11967217, 14660559, 15205395, 15927963, 17074806, 17186551, 18817855
- ASCL2 (achaete-scute family bHLH transcription factor 2): TRRUST; PMID 12917334
- SLC16A1 (solute carrier family 16 member 1): ExTRI, NTNU curated, TRRUST; PMID 15691871
- IL1B (interleukin 1 beta): ExTRI, NTNU curated; PMID 12225970
- IFNG (interferon gamma): CytReg, ExTRI, TRRUST; PMID 21050451, 8900159
- AGT (angiotensinogen): ExTRI, TRRUST; PMID 12851711, 18802024
- MYOD1 (myogenic differentiation 1): ExTRI, NTNU curated; PMID 9056669
- AKAP12 (A-kinase anchoring protein 12): ExTRI, NTNU curated; PMID 17626016, 20568114

Targets with no sign in the literature, counted as activated by default (120):
- CELA2A (chymotrypsin like elastase 2A): ExTRI; PMID 19132220
- FCER1A (Fc epsilon receptor Ia): TRRUST; PMID 11180124
- GCGR (glucagon receptor): ExTRI; PMID 11955627
- FCGRT (Fc gamma receptor and transporter): ExTRI; PMID 11180124, 12217383
- PTGFR (prostaglandin F receptor): ExTRI; PMID 15574421
- SP3 (Sp3 transcription factor): ExTRI; PMID 16024108
- POU2F1 (POU class 2 homeobox 1): NTNU curated, TRRUST; PMID 18845576
- NFKB1 (nuclear factor kappa B subunit 1): TRRUST; PMID 19686049
- TCN2 (transcobalamin 2): DoRothEA-A, HTRI, TRRUST; PMID 9774437
- SFTPA1 (surfactant protein A1): GEREDB; PMID 9287355
- FGFBP1 (fibroblast growth factor binding protein 1): ExTRI; PMID 10871606
- DPP4 (dipeptidyl peptidase 4): ExTRI; PMID 11111045
- NPHS2 (NPHS2 stomatin family member, podocin): ExTRI, NTNU curated, TRRUST; PMID 16572591
- AKR1B1 (aldo-keto reductase family 1 member B): ExTRI; PMID 17124385
- JCHAIN (joining chain of multimeric IgA and IgM): ExTRI; PMID 10336503
- TBX21 (T-box transcription factor 21): ExTRI, NTNU curated, TRRUST; PMID 22258560
- ID4 (inhibitor of DNA binding 4): TRRUST; PMID 9516472
- POLI (DNA polymerase iota): ExTRI; PMID 9053857
- CBLIF (cobalamin binding intrinsic factor): ExTRI; PMID 10567368
- MAPK14 (mitogen-activated protein kinase 14): ExTRI; PMID 12970752, 18817855
- CYP2A13 (cytochrome P450 family 2 subfamily A member 13): ExTRI; PMID 9428789
- CES2 (carboxylesterase 2): ExTRI; PMID 15283701
- TPO (thyroid peroxidase): ExTRI; PMID 18718100
- CCND2 (cyclin D2): ExTRI, NTNU curated; PMID 14660677
- CFTR (CF transmembrane conductance regulator): ExTRI; PMID 17678620
- PSAP (prosaposin): ExTRI; PMID 9287355
- B3GNT9 (UDP-GlcNAc:betaGal beta-1,3-N-acetylglucosaminyltransferase 9): ExTRI; PMID 21543418
- CREBBP (CREB binding lysine acetyltransferase): ExTRI; PMID 17905638
- OGN (osteoglycin): DoRothEA-A, HTRI; PMID 12835654
- AGTRAP (angiotensin II receptor associated protein): ExTRI; PMID 23653383
- IGKV2D-26 (immunoglobulin kappa variable 2D-26): ExTRI; PMID 17466327
- TNFAIP3 (TNF alpha induced protein 3): ExTRI; PMID 24487321
- PRKAA1 (protein kinase AMP-activated catalytic subunit alpha 1): ExTRI; PMID 21543418
- PCK1 (phosphoenolpyruvate carboxykinase 1): ExTRI; PMID 19720831, 20461355
- CYP1A2 (cytochrome P450 family 1 subfamily A member 2): DoRothEA-A, GEREDB, HTRI; PMID 12663044, 15849719
- KISS1 (KiSS-1 metastasis suppressor): ExTRI; PMID 17626016
- CREB1 (cAMP responsive element binding protein 1): ExTRI; PMID 18625721
- SLC1A3 (solute carrier family 1 member 3): TRRUST; PMID 14713304
- AVP (arginine vasopressin): ExTRI, GEREDB; PMID 12403649, 12454009, 1869565
- CD40 (CD40 molecule): ExTRI; PMID 12663664, 15563837
- FBP1 (fructose-bisphosphatase 1): TRRUST; PMID 11023824
- MAT2A (methionine adenosyltransferase 2A): ExTRI; PMID 21406062
- SF1 (splicing factor 1): DoRothEA-A, ExTRI, HTRI, NTNU curated, TRRUST; PMID 18165439, 9605934
- CYP3A7 (cytochrome P450 family 3 subfamily A member 7): ExTRI, GEREDB, NTNU curated; PMID 11495920
- ISG20 (interferon stimulated exonuclease gene 20): TRRUST; PMID 10871365
- SHBG (sex hormone binding globulin): ExTRI, NTNU curated; PMID 15574421, 21734262
- FMO3 (flavin containing dimethylaniline monoxygenase 3): TRRUST; PMID 17786630
- HAMP (hepcidin antimicrobial peptide): GEREDB; PMID 16902156
- APLN (apelin): ExTRI; PMID 17060400
- EXT1 (exostosin glycosyltransferase 1): TRRUST; PMID 22037484
- LEP (leptin): ExTRI; PMID 11162472
- CAD (carbamoyl-phosphate synthetase 2, aspartate transcarbamylase, and dihydroorotase): ExTRI; PMID 10567564, 9111322, 9811896
- G6PC2 (glucose-6-phosphatase catalytic subunit 2): GEREDB, Pavlidis2021; PMID 12540293
- HOXB7 (homeobox B7): ExTRI, NTNU curated, TRRUST; PMID 12697323, 1677811
- HP (haptoglobin): ExTRI; PMID 16396632, 17467197, 18167349
- NFYA (nuclear transcription factor Y subunit alpha): ExTRI; PMID 12697323, 21770893
- ABCA1 (ATP binding cassette subfamily A member 1): ExTRI, NTNU curated, TRRUST; PMID 11839742, 11861672
- INS (insulin): ExTRI; PMID 10103003, 10962028, 15684402, 17446190, 9334210, 9871795
- LITAF (lipopolysaccharide induced TNF factor): ExTRI; PMID 1549117
- TERT (telomerase reverse transcriptase): ExTRI, TRRUST; PMID 12044867, 12941894, 12970752, 16010690, 19047367
- CCK (cholecystokinin): ExTRI; PMID 8561897
- ID2 (inhibitor of DNA binding 2): ExTRI; PMID 19423764
- EGFR (epidermal growth factor receptor): ExTRI; PMID 19132220
- CRYAA (crystallin alpha A): ExTRI; PMID 7753864
- BDKRB2 (bradykinin receptor B2): ExTRI; PMID 11326281
- LIPE (lipase E, hormone sensitive type): GEREDB; PMID 17016691
- LAT (linker for activation of T cells): ExTRI; PMID 8764049
- ERF (ETS2 repressor factor): ExTRI; PMID 19132220
- CYP27A1 (cytochrome P450 family 27 subfamily A member 1): ExTRI; PMID 21078375
- AKR1A1 (aldo-keto reductase family 1 member A1): ExTRI; PMID 7748348
- CTCF (CCCTC-binding factor): ExTRI; PMID 17945255
- OGA (O-GlcNAcase): ExTRI; PMID 17905638, 21779870
- GK (glycerol kinase): ExTRI; PMID 15134337
- USF2 (upstream transcription factor 2, c-fos interacting): ExTRI; PMID 11075816
- THBS1 (thrombospondin 1): ExTRI, NTNU curated; PMID 15184388
- PRND (prion like protein doppel): ExTRI; PMID 24339999
- POU3F2 (POU class 3 homeobox 2): ExTRI; PMID 7478537
- RELA (RELA proto-oncogene, NF-kB subunit): TRRUST; PMID 19686049
- SERPINE2 (serpin family E member 2): ExTRI, NTNU curated; PMID 11010817, 12235287
- PRKG1 (protein kinase cGMP-dependent 1): ExTRI; PMID 15741164
- FCER1G (Fc epsilon receptor Ig): ExTRI; PMID 11180124
- TYMS (thymidylate synthetase): TRRUST; PMID 12782596
- PTPN6 (protein tyrosine phosphatase non-receptor type 6): TRRUST; PMID 12071971
- UCP2 (uncoupling protein 2): ExTRI, NTNU curated; PMID 24417972
- SMARCA1 (SNF2 related chromatin remodeling ATPase 1): ExTRI; PMID 17905638
- TAF4B (TATA-box binding protein associated factor 4b): ExTRI, NTNU curated; PMID 19020761
- ATF4 (activating transcription factor 4): ExTRI; PMID 15240803
- PC (pyruvate carboxylase): ExTRI; PMID 17408383
- TFAP2A (transcription factor AP-2 alpha): ExTRI; PMID 17905638
- ADH1C (alcohol dehydrogenase 1C (class I), gamma polypeptide): ExTRI; PMID 1869565
- SCN5A (sodium voltage-gated channel alpha subunit 5): ExTRI; PMID 9428789
- CTLA4 (cytotoxic T-lymphocyte associated protein 4): ExTRI; PMID 9731700
- PRKAR2B (protein kinase cAMP-dependent type II regulatory subunit beta): ExTRI, NTNU curated; PMID 12086590
- USF1 (upstream transcription factor 1): ExTRI; PMID 10085160, 11111045, 12235287, 12857727, 14669984, 15240803, 18817855, 19087304, 19416648, 19423764
- SCN9A (sodium voltage-gated channel alpha subunit 9): TRRUST; PMID 8923453
- ADCYAP1 (adenylate cyclase activating polypeptide 1): ExTRI; PMID 16006741
- BHLHE40 (basic helix-loop-helix family member e40): ExTRI; PMID 14725860
- TFAP4 (transcription factor AP-4): GEREDB; PMID 17239350
- GHRL (ghrelin and obestatin prepropeptide): ExTRI, NTNU curated; PMID 15142980, 15604212
- TRIM25 (tripartite motif containing 25): ExTRI; PMID 9714786
- CHRNA7 (cholinergic receptor nicotinic alpha 7 subunit): ExTRI; PMID 11278551
- APEX1 (apurinic/apyrimidinic endodeoxyribonuclease 1): ExTRI, TRRUST; PMID 7534297, 9506886
- CHUK (component of inhibitor of nuclear factor kappa B kinase complex): ExTRI; PMID 15557322
- NPR1 (natriuretic peptide receptor 1): ExTRI; PMID 12095686
- TXNIP (thioredoxin interacting protein): ExTRI, NTNU curated; PMID 11376942
- GNAS (GNAS complex locus): ExTRI; PMID 18192900
- ACACA (acetyl-CoA carboxylase alpha): ExTRI; PMID 11583573, 16376850
- FSHB (follicle stimulating hormone subunit beta): ExTRI; PMID 18550775, 19423764
- NFKBIL1 (NFKB inhibitor like 1): HTRI; PMID 15473256
- ADGRE4P (adhesion G protein-coupled receptor E4, pseudogene): ExTRI; PMID 10103003
- TFF1 (trefoil factor 1): ExTRI; PMID 12377807
- IL2 (interleukin 2): ExTRI; PMID 14660677
- TNFSF11 (TNF superfamily member 11): ExTRI; PMID 12663664
- KAT5 (lysine acetyltransferase 5): ExTRI; PMID 18458078
- PDX1 (pancreatic and duodenal homeobox 1): ExTRI; PMID 10393088
- GH1 (growth hormone 1): ExTRI, NTNU curated; PMID 1427648, 2659342
- UGT1A1 (UDP glucuronosyltransferase family 1 member A1): ExTRI; PMID 20096102
- SLC47A1 (solute carrier family 47 member 1): ExTRI; PMID 23558289
- MYL2 (myosin light chain 2): ExTRI, NTNU curated; PMID 7935447
- FTO (FTO alpha-ketoglutarate dependent dioxygenase): ExTRI; PMID 23236435
